Activation of Cyp2E1 leads to Increase, Oxidative Stress
Key event relationship 1512, AOP-Wiki
Upstream event: Activation of Cyp2E1
Downstream event: Increase, Oxidative Stress

Sex: Mixed (high)

Part of:
- Cyp2E1 Activation Leading to Liver Cancer (AOP 220)
- Inhibition of AChE and activation of CYP2E1 leading to sensory axonal peripheral neuropathy and mortality (AOP 450)

Description:
Cyp2E1 activation has two major outcomes: (1) the production of reactive, electrophilic metabolites, and (2) a significant increase in the half-life of the Cyp2E1 enzyme (Gonzalez 2007, Song, et al. 1989). The former is important because metabolites can go on to produce cellular damage by reacting with cellular nucleophiles. The latter is important because the Cyp2E1 catalytic cycle is prone to uncoupling (i.e., instead of incorporating an oxygen atom in to the substrate, the catalytic cycle is interrupted because a superoxide radical is released), which results in the release of reactive oxygen species (ROS) and an increase in cellular oxidative stress (Lieber 1999).

Biological plausibility:
It is well known that uncoupling of Cyp2E1 catalytic cycle results in the release of harmful reactive oxygen species in the cell (Lieber 1999).
Oxidative stress is produced during chronic activation (and uncoupling) of the Cyp2E1 catalytic cycle. The cytochrome P-450 catalytic cycle is known to undergo uncoupling leading to the production of ROS (Gorsky, et al. 1984, Loida and Sligar 1993, Meunier, et al. 2004). If this uncoupling occurs, a molecule of superoxide radical is released, which has the effect of interrupting the P450 catalytic cycle and releasing harmful ROS into the cell. Typically superoxide is converted to hydrogen peroxide (H2O2) by superoxide dismutase (SOD), which is further reduced into the hydroxyl radical (OH•), and then to water. Other relevant cellular antioxidants include glutathione, thioredoxin, and peroxiredoxins. However, it is also possible for these ROS to scavenge electrons from cellular macromolecules (proteins, lipids, nucleic acids). Because Cyp2E1 is membrane-bound, ROS most commonly react with lipids and initiate lipid peroxidation. Further, Cyp2E1 can undergo NADPH-dependent ‘futile cycling’, which produces ROS and contributes to the occurrence of lipid peroxidation (Ekstrom and Ingelman-Sundberg 1989). The cellular sources and effects of ROS, as well as the corresponding enzymes and antioxidants are have been thoroughly reviewed (Nakazawa, et al. 1996).

Empirical evidence:
Empirical data collected from different experiments strongly supports that oxidative stress and cytotoxicity are downstream of Cyp2E1 activation. Evidence of both temporal and dose-response concordance are available for a variety of chemical exposures.
Cyp2E1 protein levels increase when its substrates are present in a tissue. Therefore, prolonged exposure to substrate leads to prolonged activation of Cyp2E1, which is related to a substantial increase in cellular oxidative stress. For example:
- Treatment with acetone or ethanol in male Sprague-Dawley rats results in an increase in Cyp2E1 protein levels in the liver. Increasing Cyp2E1 levels are linearly correlated to concomitant increases in NADPH oxidase, superoxide radical, hydrogen peroxide, and lipid peroxidation (TBARS).
- Both hydrogen peroxide production and lipid peroxidation are blocked in rat microsomes following inhibition of Cyp2E1 with anti-Cyp2E1 IgG (Ekstrom and Ingelman-Sundberg 1989).
- Ethanol treatment leads to correlated increases in both Cyp2E1 protein and lipid peroxidation in male Wister rats, C57BL/129SV mice, and superoxide dismutase (Sod) knockout mice (Kessova, et al. 2003, Nanji, et al. 1994).
- Wild type and humanized Cype2E1 knock-in mice have dose-dependent increases in Cyp2E1 protein and activity levels when exposed to ethanol, whereas Cyp2E1 knock-out mice do not. Further, the humanized mice show the largest increases in necrosis, inflammation, AST, ALT and TBARS, and the largest decrease in GSH levels of all three groups (Lu, et al. 2010).
- Exposure of male Sprague-Dawley rats to 95% oxygen results in a time-dependent increase in Cyp2E1 protein levels, superoxide radical production, and lipid peroxidation (TBARS) (various time-points over 78 hours).
- Lipid peroxidation is further increased following treatment of rat microsomes with carbon tetrachloride, or co-treatment of rats with oxygen, acetone and/or carbon tetrachloride (Tindberg and Ingelman-Sundberg 1989), established Cyp2E1 substrates.
- Cyp2E1 expressing HepG2 cells (called E47 cells) have higher baseline expression of anti-oxidant molecules thioredoxin and glutathione compared to non-Cyp2E1 expressing HepG2 cells (called C34 cells); they also have higher levels of ROS and lipid peroxidation (Yang, et al. 2011).
- Studies of ethanol- and Cyp2E1-dependent oxidative injury in HepG2 E47 and C34 cells, and in the liver, have been reviewed previously (Caro and Cederbaum 2004, Lu and Cederbaum 2008).
- At the molecular level, global gene expression profiling of mice exposed to a carcinogenic dose of furan (a Cyp2E1 substrate) demonstrated that the most perturbed molecular pathway was the Nrf2 Oxidative Stress Response pathway (Jackson, et al. 2014).

Uncertainties and inconsistencies:
None.

Quantitative understanding:
The quantitative relationships between the degree of Cyp2E1 activation required to lead to specific levels of oxidative stress have not been determined.

References:
References
Caro, A.A., Cederbaum, A.I., 2004. Oxidative stress, toxicology, and pharmacology of CYP2E1. Annu. Rev. Pharmacol. Toxicol. 44, 27-42.
Ekstrom, G., Ingelman-Sundberg, M., 1989. Rat liver microsomal NADPH-supported oxidase activity and lipid peroxidation dependent on ethanol-inducible cytochrome P-450 (P-450IIE1). Biochem. Pharmacol. 38, 1313-1319.
Gonzalez, F.J., 2007. The 2006 Bernard B. Brodie Award Lecture. Cyp2e1. Drug metabolism and disposition: the biological fate of chemicals 35, 1-8.
Gorsky, L.D., Koop, D.R., Coon, M.J., 1984. On the stoichiometry of the oxidase and monooxygenase reactions catalyzed by liver microsomal cytochrome P-450. Products of oxygen reduction. J. Biol. Chem. 259, 6812-6817.
Jackson, A.F., Williams, A., Recio, L., Waters, M.D., Lambert, I.B., Yauk, C.L., 2014. Case study on the utility of hepatic global gene expression profiling in the risk assessment of the carcinogen furan. Toxicol. Appl. Pharmacol. 274, 63-77.
Kessova, I.G., Ho, Y.S., Thung, S., Cederbaum, A.I., 2003. Alcohol-induced liver injury in mice lacking Cu, Zn-superoxide dismutase. Hepatology 38, 1136-1145.
Lieber, C.S., 1999. Microsomal ethanol-oxidizing system (MEOS): The first 30 years (1968- 1998) - A review. Alcohol. Clin. Exp. Res. 23, 991-1007.
Lu, Y., Cederbaum, A.I., 2008. CYP2E1 and oxidative liver injury by alcohol. Free Radical Biology and Medicine 44, 723-738.
Lu, Y., Wu, D., Wang, X., Ward, S.C., Cederbaum, A.I., 2010. Chronic alcohol-induced liver injury and oxidant stress are decreased in cytochrome P4502E1 knockout mice and restored in humanized cytochrome P4502E1 knock-in mice. Free Radic. Biol. Med. 49, 1406-1416.
Meunier, B., de Visser, S.P., Shaik, S., 2004. Mechanism of oxidation reactions catalyzed by cytochrome p450 enzymes. Chem. Rev. 104, 3947-3980.
Nakazawa, H., Genka, C., Fujishima, M., 1996. Pathological aspects of active oxygens/free radicals. Jpn. J. Physiol. 46, 15-32.
Nanji, A.A., Zhao, S., Sadrzadeh, S.M., Dannenberg, A.J., Tahan, S.R., Waxman, D.J., 1994. Markedly enhanced cytochrome P450 2E1 induction and lipid peroxidation is associated with severe liver injury in fish oil-ethanol-fed rats. Alcohol. Clin. Exp. Res. 18, 1280-1285.
Song, B.J., Veech, R.L., Park, S.S., Gelboin, H.V., Gonzalez, F.J., 1989. Induction of rat hepatic N-nitrosodimethylamine demethylase by acetone is due to protein stabilization. J. Biol. Chem. 264, 3568-3572.
Tindberg, N., Ingelman-Sundberg, M., 1989. Cytochrome P-450 and oxygen toxicity. Oxygen-dependent induction of ethanol-inducible cytochrome P-450 (IIE1) in rat liver and lung. Biochemistry 28, 4499-4504.
Yang, L., Wu, D., Wang, X., Cederbaum, A.I., 2011. Depletion of cytosolic or mitochondrial thioredoxin increases CYP2E1-induced oxidative stress via an ASK-1-JNK1 pathway in HepG2 cells. Free Radic. Biol. Med. 51, 185-196.